GIGYF1
Organism: Homo sapiens
Identifier: O75420
Protein name: GRB10-interacting GYF protein 1

Regulation collected from pathway and interaction resources:
1. CNOT9 (CCR4-NOT transcription complex subunit 9) activates GIGYF1 [SIGNOR; PMID 20878056]
2. IGF1R (Insulin-like growth factor 1 receptor) acts on GIGYF1 [PhosphoPoint, SPIKE; PMID 16713569]
3. Binding partners, no direction known: ATN1 [HPRD, SPIKE; PMID 16713569]; DDX6 [HINT, HuRI, IntAct; PMID 33961781, 32296183]; EIF4E2 [HINT, HuRI, IntAct, Lit-BM-17; PMID 28698298, 33961781, 22751931]; GRB10 [HPRD, Lit-BM-17, SPIKE; PMID 12771153, 20878056, 16713569]; SNRPB [HuRI, IntAct; PMID 32296183, 38225382]; STAC3 [HINT, HuRI, IntAct; PMID 36950384, 32296183]

Intercellular roles and location: intracellular